A lipid-related gene of Homo sapiens (LIPID MAPS Proteome Database).

EC Number: 1.3.8.9
Summary: The protein encoded by this gene is targeted to the inner mitochondrial membrane where it catalyzes the first step of the mitochondrial fatty acid beta-oxidation pathway. This acyl-Coenzyme A dehydrogenase is specific to long-chain and very-long-chain fatty acids. A deficiency in this gene product reduces myocardial fatty acid beta-oxidation and is associated with cardiomyopathy. Alternative splicing results in multiple transcript variants encoding different isoforms. [provided by RefSeq, Jul 2008]
Catalytic Activity: A very-long-chain acyl-CoA + electron-transfer flavoprotein = a very-long-chain trans-2,3-dehydroacyl-CoA + reduced electron-transfer flavoprotein.
Cofactor: Name=FAD; Xref=ChEBI
Disease: Acyl-CoA dehydrogenase very long-chain deficiency (ACADVLD) [MIM
Function: Active toward esters of long-chain and very long chain fatty acids such as palmitoyl-CoA, mysritoyl-CoA and stearoyl-CoA. Can accommodate substrate acyl chain lengths as long as 24 carbons, but shows little activity for substrates of less than 12 carbons.
Pathway: Lipid metabolism; mitochondrial fatty acid beta- oxidation.
Ptm: S-nitrosylation at Cys-237 in liver improves catalytic efficiency.
Similarity: Belongs to the acyl-CoA dehydrogenase family.
Subcellular Location: Mitochondrion inner membrane.
Subunit: Homodimer.
Reactome pathways: Beta oxidation of palmitoyl-CoA to myristoyl-CoA; XBP1(S) activates chaperone genes
GO function: acyl-CoA dehydrogenase activity (TAS); flavin adenine dinucleotide binding (IEA); long-chain-acyl-CoA dehydrogenase activity (TAS)
GO process: activation of signaling protein activity involved in unfolded protein response (TAS); cellular lipid metabolic process (TAS); cellular protein metabolic process (TAS); endoplasmic reticulum unfolded protein response (TAS); energy derivation by oxidation of organic compounds (TAS); epithelial cell differentiation (IEP); fatty acid beta-oxidation (TAS); fatty acid beta-oxidation using acyl-CoA dehydrogenase (ISS); negative regulation of fatty acid biosynthetic process (ISS); negative regulation of fatty acid oxidation (ISS); regulation of cholesterol metabolic process (ISS); small molecule metabolic process (TAS); temperature homeostasis (ISS)
GO component: cytoplasm (IDA); mitochondrial inner membrane (IEA); mitochondrial matrix (TAS); mitochondrial nucleoid (IDA); mitochondrion (ISS); nucleolus (IDA); nucleus (IDA)
Domains: Acyl-CoA dehydrogenase, conserved site; Acyl-CoA dehydrogenase/oxidase C-terminal; Acyl-CoA dehydrogenase/oxidase, N-terminal; Acyl-CoA dehydrogenase/oxidase, N-terminal and middle domain; Acyl-CoA oxidase/dehydrogenase, central domain

The entry described above is ACADVL, acyl-CoA dehydrogenase, very long chain (Homo sapiens).